Reaction catalysed:
- Strict requirement for an Asp residue at P1, with 316-Asp being essential for proteolytic activity and has a preferred cleavage sequence of Val-Asp-Val-Ala-Asp-|-

Swiss-Prot proteins (4 in 4 organisms):
- Gallus gallus (Chicken): CASP2 (Q98943)
- Homo sapiens (Human): CASP2 (P42575)
- Mus musculus (Mouse): Casp2 (P29594)
- Rattus norvegicus (Rat): Casp2 (P55215)

This is EC 3.4.22.55, caspase-2.
Other names: CASP-2; ICH-1; NEDD-2; NEDD2 protein; neural precursor cell expressed developmentally down-regulated protein 2
Class: Hydrolases (EC 3.-.-.-) > Acting on peptide bonds (peptidases) (EC 3.4.-.-) > Cysteine endopeptidases (EC 3.4.22.-)
Comments:
- Caspase-2 is an initiator caspase, as are caspases-8 (EC 3.4.22.61), caspase-9 (EC 3.4.22.62) and caspase-10 (EC 3.4.22.63).
- Contains a caspase-recruitment domain (CARD) in its N-terminal prodomain, which plays a role in procaspase activation.
- Two forms of caspase-2 exist that have antagonistic effects: caspase-2L induces programed cell death and caspase-2S suppresses cell death.
- Caspase-2 is activated by caspase-3 (EC 3.4.22.56), or by a caspase-3-like protease.
- Activation involves cleavage of the N-terminal prodomain, followed by self-proteolysis between the large and small subunits of pro-caspase-2 and further proteolysis into smaller fragments.
- Proteolysis occurs at Asp residues and the preferred substrate for this enzyme is a pentapeptide rather than a tetrapeptide.
- Apart from itself, the enzyme can cleave golgin-16, which is present in the Golgi complex and has a cleavage site that is unique for caspase-2.
- alphaII-spectrin, a component of the membrane cytoskeleton, is a substrate of the large isoform of pro-caspase-2 (caspase-2L) but not of the short isoform (caspase-2S).
- Belongs to peptidase family C14.
